MicroRNA-mRNA network constructed using CyTargetLinker []
MicroRNAs Mediated Regulation of Expression of Nucleoside Analog Pathway Genes in Acute Myeloid Leukemia. Neha S. Bhise, et al. Genes (Basel). 2019 Apr;10(4):319. PMC6523677, Figure 2

MicroRNA-mRNA network constructed using CyTargetLinker []. MiRNAs associated with the nucleoside analog metabolic pathway genes are shown in yellow and the mRNAs are depicted in red. Blue lines indicated positive and red indicated negative associations.

Automatic matches of the figure's words to Homo sapiens gene names (unchecked): DCK, DCTD, MIR378I, RRM1, CDA, RRM2
